PALLD: pathway-derived functional interactions
Reactome functional interaction network. Organism: Homo sapiens.

- PALLD is acted on by [expression control] TCF12.